Pathway: dTMP biosynthesis via salvage pathway
Organism: Idiomarina loihiensis (strain ATCC BAA-735 / DSM 15497 / L2-TR)

Class: Pyrimidine metabolism

Sub-pathway: dTMP from thymine
Step 1 of 2: Thymidine phosphorylase, gene deoA (IL1882), UniProt Q5QXT8, EC 2.4.2.4
  thymidine + phosphate = 2-deoxy-alpha-D-ribose 1-phosphate + thymine [RHEA:16037]
  Function: The enzymes which catalyze the reversible phosphorolysis of pyrimidine nucleosides are involved in the degradation of these compounds and in their utilization as carbon and energy sources, or in the rescue of pyrimidine bases for nucleotide synthesis.
  Evidence for the pathway: by sequence model
